Bile accumulation, Pathological condition leads to Release, Cytokine
Key event relationship 928, AOP-Wiki
Upstream event: Bile accumulation, Pathological condition
Downstream event: Release, Cytokine

Part of:
- Cholestatic Liver Injury induced by Inhibition of the Bile Salt Export Pump (ABCB11) (AOP 27)